Reaction: (R)-(+)-citronellol + NADP(+) = H(+) + (R)-(+)-citronellal + NADPH
Mass and charge balanced.
Compounds:
- (R)-(+)-citronellol (MNXM1370708; chebi:10360), C10H20O, charge 0, SMILES CC(C)=CCC[C@@H](C)CCO
- NADP(+) (MNXM5; chebi:58349), C21H25N7O17P3, charge -3, SMILES NC(=O)C1=CC=C[N+]([C@@H]2O[C@H](COP(=O)([O-])OP(=O)([O-])OC[C@H]3O[C@@H](N4C=NC5=C4N=CN=C5N)[C@H](OP(=O)([O-])[O-])[C@@H]3O)[C@@H](O)[C@H]2O)=C1
- H(+) (MNXM1; mnx:PROTON), H, charge 1, SMILES [H+]
- (R)-(+)-citronellal (MNXM5387; chebi:299), C10H18O, charge 0, SMILES CC(C)=CCC[C@@H](C)CC=O
- NADPH (MNXM738702; chebi:57783), C21H26N7O17P3, charge -4, SMILES NC(=O)C1=CN([C@@H]2O[C@H](COP(=O)([O-])OP(=O)([O-])OC[C@H]3O[C@@H](N4C=NC5=C4N=CN=C5N)[C@H](OP(=O)([O-])[O-])[C@@H]3O)[C@@H](O)[C@H]2O)C=CC1

The same reaction in each source database:
- KEGG: beta-Citronellol + NADP+ <=> (R)-(+)-Citronellal + NADPH + H+
- ModelSEED: NADP + beta-Citronellol = NADPH + H+ + (R)-(+)-Citronellal

Names: R08084; alcohol dehydrogenase [NAD(P)+]; alcohol dehydrogenase [NAD(P)]; alcohol:NAD(P)+ oxidoreductase; aldehyde reductase (NADPH/NADH); retinal reductase; geraniol dehydrogenase (NADP(+)); alcohol dehydrogenase [NAD(P)(+)]
EC numbers: 1.1.1.183 (geraniol dehydrogenase (NADP(+))); 1.1.1.71 (alcohol dehydrogenase [NAD(P)(+)])
Source identifiers: KEGG R08084, ModelSEED rxn07873
MetaNetX MNXR111663
